Pathway figure: Schematics presenting mechanisms of actions of approved and selected experimental cytokine and cytokine receptor agonists and antagonists
Paper: Post-stroke inflammation—target or tool for therapy?. Kate Lykke Lambertsen, et al. Acta Neuropathol. 2019;137(5):693-714. PMC6482288, Fig. 3
Candidate Homo sapiens genes, from OCR of the figure and alias matching: IL1R2, TNF, 100187907, IL1R1

Caption: Schematics presenting mechanisms of actions of approved and selected experimental cytokine and cytokine receptor agonists and antagonists. a–c TNF (a), IL-1 (b), and IL-6 (c) signaling via their receptors and mechanisms of actions of approved and selected novel inhibitors. Figures are modified using Protein Lounge Pathway Database (www.proteinlounge.com). Ab antibody, gp130 glycoprotein 130, icIL-1Ra intracellular interleukin-1 receptor antagonist, IL interleukin, IL-1Ra interleukin-1 receptor antagonist, IL-1R1 interleukin-1 receptor type 1, IL-1R2 interleukin-1 receptor type 2, IL-1RAcP IL-1 receptor accessory protein, sIL-1RAcP soluble IL-1 receptor accessory protein, IL-6R interleukin-6 receptor, sgp130 soluble glycoprotein 130, solIL-6R soluble interleukin-6 receptor, solTNF soluble tumor necrosis factor, tmTNF transmembrane tumor necrosis factor, TNF tumor necrosis factor, TNFR tumor necrosis factor receptor
